Reaction: O2 + 2-Oxoglutarate + N6,N6,N6-Trimethyl-L-lysine <-> H2O + CO2 + Succinate + 3-Hydroxy-N6,N6,N6-trimethyl-L-lysine (SABIO-RK)